Glycerol degradation via glycerol kinase pathway in Yersinia pestis

Class: Polyol metabolism

Sub-pathway: glycerone phosphate from sn-glycerol 3-phosphate (anaerobic route)
Step 1 of 1: Anaerobic glycerol-3-phosphate dehydrogenase subunit B, gene glpB (YPO3825), UniProt Q8ZAH6, EC 1.1.5.3
  a quinone + sn-glycerol 3-phosphate = dihydroxyacetone phosphate + a quinol [RHEA:18977]
  Cofactors: FMN
  Evidence for the pathway: by sequence model
